Kinetic measurements of one enzymatic reaction
Bacillus subtilis: triacylglycerol lipase (EC 3.1.1.3).
  - forward direction; recombinant; Km((R)-3-Butanoyl-1,2-O-isopropylidene-sn-glycerol) 0.00105 ± 0.0001 M

Reaction: H2O + (R)-3-Butanoyl-1,2-O-isopropylidene-sn-glycerol <-> Butanoate + (R)-1,2-O-Isopropylidene-sn-glycerol (SABIO-RK)